Data on one enzyme class from the literature (BRENDA) (part 6 of 6)
Reaction: acetylxylan + 3 H2O = 3 acetic acid + xylan

Adesioye, F.A.; Makhalanyane, T.P.; Biely, P.; Cowan, D.A. Phylogeny, classification and metagenomic bioprospecting of microbial acetyl xylan esterases (2016), Enzyme Microb. Technol., 93-94, 79-91 .
Organisms: uncultured microorganism
Substrates and products: 2-naphthyl acetate + H2O -> 2-naphthol + acetate; 4-methylumbelliferyl acetate + H2O -> 4-methylumbelliferone + acetate; 4-nitrophenyl acetate + H2O -> 4-nitrophenol + acetate
Metals and ions: NaCl (highest activity at 1 M, 50% residual activity at 5 M)
KM: 0.1 mM for 4-nitrophenyl acetate (wild-type, pH 8.0, 25°C); 0.13 mM for 4-methylumbelliferyl acetate (wild-type, pH 8.0, 25°C); 0.2 mM for 2-naphthyl acetate (wild-type, pH 8.0, 25°C); 0.41 mM for 2-naphthyl acetate (mutant N96S/F210L, pH 8.0, 25°C); 0.47 mM for 4-methylumbelliferyl acetate (mutant N96S/F210L, pH 8.0, 25°C); 0.76 mM for 4-nitrophenyl acetate (mutant N96S/F210L, pH 8.0, 25°C)
kcat: 46.7 s-1 for 2-naphthyl acetate (mutant N96S/F210L, pH 8.0, 25°C); 126 s-1 for 4-methylumbelliferyl acetate (mutant N96S/F210L, pH 8.0, 25°C); 133.3 s-1 for 2-naphthyl acetate (wild-type, pH 8.0, 25°C); 166.7 s-1 for 4-methylumbelliferyl acetate (wild-type, pH 8.0, 25°C); 206 s-1 for 4-nitrophenyl acetate (mutant N96S/F210L, pH 8.0, 25°C); 293.3 s-1 for 4-nitrophenyl acetate (wild-type, pH 8.0, 25°C)
kcat/KM: 114 mM-1 s-1 for 2-naphthyl acetate (mutant N96S/F210L, pH 8.0, 25°C); 268 mM-1 s-1 for 4-methylumbelliferyl acetate (mutant N96S/F210L, pH 8.0, 25°C); 272 mM-1 s-1 for 4-nitrophenyl acetate (mutant N96S/F210L, pH 8.0, 25°C); 667 mM-1 s-1 for 2-naphthyl acetate (wild-type, pH 8.0, 25°C); 1280 mM-1 s-1 for 4-methylumbelliferyl acetate (wild-type, pH 8.0, 25°C); 3260 mM-1 s-1 for 4-nitrophenyl acetate (wild-type, pH 8.0, 25°C)
Variants: N96S/F210L (mutant is more thermostable but less active than wild-type)
Subunits: x * 35600, calculated from sequence
pH optimum: 8.5
Temperature optimum: 30 °C; 35 °C (presence of 1 M NaCl)
pI: 5.1 (calculated from sequence)
pH stability: 8 (most stable)
Thermal stability: 55 °C (1 h, complete loss of activity)
Cloning: expression in Escherichia coli

Shahid, S.; Tajwar, R.; Akhtar, M.W. A novel trifunctional, family GH10 enzyme from Acidothermus cellulolyticus 11B, exhibiting endo-xylanase, arabinofuranosidase and acetyl xylan esterase activities (2018), Extremophiles, 22, 109-119 .
Organisms: Acidothermus cellulolyticus, Acidothermus cellulolyticus 11B, Acidothermus cellulolyticus ATCC 43068
Substrates and products: 4-nitrophenyl acetate + H2O -> 4-nitrophenol + acetate [Acidothermus cellulolyticus, Acidothermus cellulolyticus 11B, Acidothermus cellulolyticus ATCC 43068]
Specific activity: 17250 µmol/min/mg (pH 6.0, 70°C) [Acidothermus cellulolyticus]
Function: physiological function (Xyn10B is a trifunctional enzyme having endoxylanase, arabinofuranosidase and acetyl xylan esterase activities. Xyn10B is highly active on birchwood xylan producing xylobiose and xylose as the major end products, as well as debranching the substrates by removing arabinose and acetyl side chains) [Acidothermus cellulolyticus]
pH optimum: 6 [Acidothermus cellulolyticus]
Temperature optimum: 70 °C [Acidothermus cellulolyticus]
Thermal stability: 70 °C (stable up to) [Acidothermus cellulolyticus]; 80 °C (melting temperature) [Acidothermus cellulolyticus]

Yang, Y.; Zhu, N.; Yang, J.; Lin, Y.; Liu, J.; Wang, R.; Wang, F.; Yuan, H. A novel bifunctional acetyl xylan esterase/arabinofuranosidase from Penicillium chrysogenum P33 enhances enzymatic hydrolysis of lignocellulose (2017), Microb. Cell Fact., 16, 166 .
Organisms: Penicillium chrysogenum, Penicillium chrysogenum P33
Substrates and products: 4-nitrophenyl acetate + H2O -> 4-nitrophenol + acetate [Penicillium chrysogenum, Penicillium chrysogenum P33]; no substrates: 4-hydroxy-3-methoxycinnamic acid methyl ester or ethyl-4-hydroxy-3-methoxycinnamate [Penicillium chrysogenum, Penicillium chrysogenum P33]
KM: 0.465 mM for 4-nitrophenyl acetate (pH 7.0, 40'°C) [Penicillium chrysogenum]
Specific activity: 4.8 µmol/min/mg (substrate 4-nitrophenyl acetate, pH 7.0, 40°C) [Penicillium chrysogenum]
Function: physiological function (sequence reveals a GH62 domain exhibiting alpha-L-arabinofuranosidase activity, in addition to the expected esterase domain) [Penicillium chrysogenum]
Subunits: x * 31160, SDS-PAGE [Penicillium chrysogenum]
pH optimum: 7 [Penicillium chrysogenum]
Temperature optimum: 40 °C [Penicillium chrysogenum]
pH stability: 4-6 (1 h, no loss of activity) [Penicillium chrysogenum]
Cloning: expression in Pichia pastoris [Penicillium chrysogenum]
Purification: recombinant protein [Penicillium chrysogenum]
Application: degradation (enzyme displays significant synergy with a xylanase, with a degree of synergy of 1.35 for the hydrolysis of delignified corn stover. Release of glucose is increased by 51% from delignified corn stover when 2 mg of a commercial cellulase is replaced by an equivalent amount of Axe) [Penicillium chrysogenum]

Pawar, P.M.; Derba-Maceluch, M.; Chong, S.L.; Gomez, L.D.; Miedes, E.; Banasiak, A.; Ratke, C.; Gaertner, C.; Mouille, G.; McQueen-Mason, S.J.; Molina, A.; Sellstedt, A.; Tenkanen, M.; Mellerowicz, E.J. Expression of fungal acetyl xylan esterase in Arabidopsis thaliana improves saccharification of stem lignocellulose (2016), Plant Biotechnol. J., 14, 387-397 .
Organisms: Aspergillus niger, Aspergillus niger FGSC A1513
Function: physiological function (expression in Arabidopsis thaliana. The protein is targeted to the apoplast by its native signal peptide, resulting in elevated acetyl esterase activity in soluble and wall-bound protein extracts and reduced xylan acetylation. No significant alterations in cell wall composition are observed. The xylans of transgenic lines are more easily digested by a beta-1,4-endoxylanase, and more readily extracted by hot water, acids or alkali. Transgenic plants develop normally and show increased resistance to the biotrophic pathogen Hyaloperonospora arabidopsidis) [Aspergillus niger]
Localisation: apoplast (recombinant protein in expressed in Arabidopsis thaliana) [Aspergillus niger]

Park, S.; Yoo, W.; Lee, C.; Jeong, C.; Shin, S.; Kim, H.; Park, H.; Kim, K.; Kim, T.; Lee, J. Crystal structure and functional characterization of a cold-active acetyl xylan esterase (PbAcE) from psychrophilic soil microbe Paenibacillus sp. (2018), PLoS ONE, 13, e0206260 .
Organisms: Paenibacillus sp. R4
Substrates and products: 4-nitrophenyl acetate + H2O -> 4-nitrophenol + acetate; 7-amino cephalosporanic acid + H2O -> ? + acetate; alpha-terpinyl acetate + H2O -> alpha-terpineol + acetate; cefotaxime + H2O -> ? + acetate; D-glucose penta-acetate + H2O -> ? + acetate; linalyl acetate + H2O -> linalool + acetate; no substrates: cellulose acetate, N-acetyl glycosamine. The enzyme shows activity towards glyceryl tributanoate and glyceryl trioleate, olive oil and fish oil; tertiary-butyl acetate + H2O -> tert-butanol + acetate; xylan + acetate -> xylan acetate; xylan acetate + H2O <=> xylan + acetate
Subunits: hexamer (6 * 36000, SDS-PAGE)
Molecular weight: 234000 Da (analytical ultracentrifugation)
Temperature optimum: 4 °C
Temperature range: 15 °C (about 92% of the activity at 4°C); 25 °C (about 88% of the activity at 4°C)
Crystal structure: AcE forms a hexamer with a central substrate binding tunnel, and the intersubunit interactions are relatively weak. AcE also has a shorter loop and different residue composition in the beta4-alpha3 and beta5-alpha4 regions near the substrate binding site

Manavalan, T.; Liu, R.; Zhou, Z.; Zou, G. Optimization of acetyl xylan esterase gene expression in Trichoderma reesei and its application to improve the saccharification efficiency on different biomasses (2017), Process Biochem., 58, 160-166 .
Organisms: Aspergillus oryzae, Aspergillus oryzae NBRC 100959
Function: physiological function (overexpression in Trichoderma reesei by fusing with xylanase Xyn2 from Trichoderma reesei as a carrier protein. The production of AXE in the transformant T2 is approximately 74% higher than that of the parent strain. The saccharification efficiency of rAXE gives approximately 23.2%, 22.7%, and 19.4% higher yield of reducing sugar in paddy straw, corn stover plus paddy straw mix (1:1 ratio), and corn stalk (delignified) hydrolysis) [Aspergillus oryzae]

Eminoglu, A.; Uelker, S.; Sandalli, C. Cloning, purification and characterization of acetyl xylane esterase from Anoxybacillus flavithermus DSM 2641(T) with activity on low molecular-weight acetates (2015), Protein J., 34, 237-242 .
Organisms: Anoxybacillus flavithermus, Anoxybacillus flavithermus DSM 2641(T)
Substrates and products: 1-naphthyl acetate + H2O -> 1-naphthol + acetate [Anoxybacillus flavithermus, Anoxybacillus flavithermus DSM 2641(T)]; 4-nitrophenyl acetate + H2O -> 4-nitrophenol + acetate [Anoxybacillus flavithermus, Anoxybacillus flavithermus DSM 2641(T)]
Inhibitors (-): not inhibitory: EDTA up to 10 mM [Anoxybacillus flavithermus]
KM: 0.43 mM for 4-nitrophenyl acetate (pH 7.5, 50°C) [Anoxybacillus flavithermus]
Subunits: x * 24360, calculated from sequence [Anoxybacillus flavithermus]
pH optimum: 7.5 [Anoxybacillus flavithermus]
Temperature optimum: 50 °C [Anoxybacillus flavithermus]
Cloning: expression in Escherichia coli [Anoxybacillus flavithermus]

Enzyme: EC 3.1.1.72: acetylxylan esterase.
Adesioye 2016, Protein: hot desert hypolith metagenomic DNA sequence
Adesioye 2016, Names used: NaM1
Shahid 2018, Protein: Acel_0180 (A0LR95) (cf. EC 3.2.1.8) [Acidothermus cellulolyticus, Acidothermus cellulolyticus 11B]
Shahid 2018, Names used: Acel_0180 [Acidothermus cellulolyticus]; Xyn10B [Acidothermus cellulolyticus]
Yang 2017, Protein: A0A2H4V677 [Penicillium chrysogenum, Penicillium chrysogenum P33]
Pawar 2016, Protein: axeA (A2QZI3) [Aspergillus niger, Aspergillus niger FGSC A1513]
Pawar 2016, Names used: An12 g05010 [Aspergillus niger]